MNXR190384: RXN-3902.m

Reaction: glutaryl-CoA (MNXM1104451) = (2E)-butenoyl-CoA (MNXM1363936) + CO2 (MNXM13)
Not balanced or not checked.
Compounds:
- glutaryl-CoA (MNXM1104451; chebi:57378), C26H37N7O19P3S, charge -5, SMILES CC(C)(COP(=O)([O-])OP(=O)([O-])OC[C@H]1O[C@@H](N2C=NC3=C2N=CN=C3N)[C@H](O)[C@@H]1OP(=O)([O-])[O-])[C@@H](O)C(=O)NCCC(=O)NCCSC(=O)CCCC(=O)[O-]
- (2E)-butenoyl-CoA (MNXM1363936; chebi:57332), C25H36N7O17P3S, charge -4, SMILES C/C=C/C(=O)SCCNC(=O)CCNC(=O)[C@H](O)C(C)(C)COP(=O)([O-])OP(=O)([O-])OC[C@H]1O[C@@H](N2C=NC3=C2N=CN=C3N)[C@H](O)[C@@H]1OP(=O)([O-])[O-]
- CO2 (MNXM13; chebi:16526), CO2, charge 0, SMILES O=C=O
EC numbers: 1.3.99.7 (Transferred entry: 1.3.8.6)

The same reaction in each source database:
- BiGG GCDH: Crotonoyl-CoA + CO2 CO2 = Glutaryl-CoA mitochondria
- ModelSEED rxn28276 (RXN-3902.m): Glutaryl-CoA = CO2 + H+ + Crotonyl-CoA
